MNXR117227: reaction in the MetaNetX namespace

Reaction: 4alpha-formyl,4beta,14alpha-dimethyl-9beta,19-cyclo-5alpha-ergost-24(24(1))-en-3beta-ol (MNXM726077) + 2 an oxidized b-type cytochrome (MNXM726594) + 2 H2O (WATER) = 4alpha-hydroxymethyl,4beta,14alpha-dimethyl-9beta,19-cyclo-5alpha-ergost-24(24(1))-en-3beta-ol (MNXM726088) + 2 a reduced b-type cytochrome (MNXM726611) + O2 (MNXM735438)
Not balanced or not checked.
Compounds:
- 4alpha-formyl,4beta,14alpha-dimethyl-9beta,19-cyclo-5alpha-ergost-24(24(1))-en-3beta-ol (MNXM726077; chebi:142918), C31H50O2, charge 0, SMILES C=C(CC[C@@H](C)[C@H]1CC[C@@]2(C)[C@@H]3CC[C@H]4[C@](C)(C=O)[C@@H](O)CC[C@@]45C[C@@]35CC[C@]12C)C(C)C
- an oxidized b-type cytochrome (MNXM726594; metacycM:Cytochromes-B-Oxidized), C34H30FeN4O4*, charge -1, SMILES [*][Fe-]123N4C5=CC6=[N+]1C(=CC1=C(C=C)C(C)=C(C=C7C(C)=C(CCC(=O)[O-])C(=[N+]72)C=C4C(CCC(=O)[O-])=C5C)N13)C(C)=C6C=C
- H2O (WATER; mnx:WATER), H2O, charge 0, SMILES [H]O[H]
- 4alpha-hydroxymethyl,4beta,14alpha-dimethyl-9beta,19-cyclo-5alpha-ergost-24(24(1))-en-3beta-ol (MNXM726088; chebi:142917), C31H52O2, charge 0, SMILES C=C(CC[C@@H](C)[C@H]1CC[C@@]2(C)[C@@H]3CC[C@H]4[C@](C)(CO)[C@@H](O)CC[C@@]45C[C@@]35CC[C@]12C)C(C)C
- a reduced b-type cytochrome (MNXM726611; metacycM:Cytochromes-B-Reduced), C34H30FeN4O4*, charge -2, SMILES [*][Fe-2]123N4C5=CC6=[N+]1C(=CC1=C(C=C)C(C)=C(C=C7C(C)=C(CCC(=O)[O-])C(=[N+]72)C=C4C(CCC(=O)[O-])=C5C)N13)C(C)=C6C=C
- O2 (MNXM735438; chebi:15379), O2, charge 0, SMILES O=O

The same reaction in each source database:
- MetaCyc RXN-11925: 4alpha-hydroxymethyl,4beta,14alpha-dimethyl-9beta,19-cyclo-5alpha-ergost-24(241)-en-3beta-ol + 2 a ferrocytochrome b5 + dioxygen + 2 H+ => 4alpha-formyl,4beta,14alpha-dimethyl-9beta,19-cyclo-5alpha-ergost-24(241)-en-3beta-ol + 2 a ferricytochrome b5 + 2 H2O
